Reaction: 2 a reduced ferredoxin [iron-sulfur] cluster (MNXM169) + 2 ATP (MNXM3) + 3,8-divinyl protochlorophyllide a (MNXM741310) + 2 H2O (WATER) = 2 an oxidized ferredoxin [iron-sulfur] cluster (MNXM178) + 2 ADP (MNXM40333) + chlorophyllide a2 (MNXM726241) + 2 phosphate (MNXM9)
Mass and charge balanced.
Compounds:
- a reduced ferredoxin [iron-sulfur] cluster (MNXM169; metacycM:Reduced-ferredoxins), Fe2S2*8, charge 1, SMILES [*][*][Fe+2]1([*][*])[S-2][Fe+3]([*][*])([*][*])[S-2]1
- ATP (MNXM3; chebi:30616), C10H12N5O13P3, charge -4, SMILES NC1=NC=NC2=C1N=CN2[C@@H]1O[C@H](COP(=O)([O-])OP(=O)([O-])OP(=O)([O-])[O-])[C@@H](O)[C@H]1O
- 3,8-divinyl protochlorophyllide a (MNXM741310; metacycM:DIVINYL-PROTOCHLOROPHYLLIDE-A), C35H28MgN4O5, charge -2, SMILES C=CC1=C(C)C2=CC3=C(C=C)C(C)=C4C=C5C(C)=C(CCC(=O)[O-])C6=N5~[Mg]5(N43)N3C(=CC1=N2~5)C(C)=C1C(=O)[C-](C(=O)OC)C6=C13
- H2O (WATER; mnx:WATER), H2O, charge 0, SMILES [H]O[H]
- an oxidized ferredoxin [iron-sulfur] cluster (MNXM178; metacycM:Oxidized-ferredoxins), Fe2S2*8, charge 2, SMILES [*][*][Fe+3]1([*][*])[S-2][Fe+3]([*][*])([*][*])[S-2]1
- ADP (MNXM40333; chebi:456216), C10H12N5O10P2, charge -3, SMILES NC1=NC=NC2=C1N=CN2[C@@H]1O[C@H](COP(=O)([O-])OP(=O)([O-])[O-])[C@@H](O)[C@H]1O
- chlorophyllide a2 (MNXM726241; metacycM:DIVINYLCHLOROPHYLLIDE-A), C35H30MgN4O5, charge -2, SMILES C=CC1=C(C)C2=CC3=C(C=C)C(C)=C4C=C5[C@@H](C)[C@H](CCC(=O)[O-])C6=N5~[Mg]5(N43)N3C(=CC1=N2~5)C(C)=C1C(=O)[C-](C(=O)OC)C6=C13
- phosphate (MNXM9; chebi:43474), HO4P, charge -2, SMILES [H]OP(=O)([O-])[O-]

The same reaction in each source database:
- MetaCyc: 3,8-divinyl protochlorophyllide a + 2 a reduced ferredoxin [iron-sulfur] cluster + 2 ATP + 2 H2O => chlorophyllide a2 + 2 an oxidized ferredoxin [iron-sulfur] cluster + 2 ADP + 2 phosphate

Names: ferredoxin:protochlorophyllide reductase (ATP-dependent)
EC numbers: 1.3.7.7 (ferredoxin:protochlorophyllide reductase (ATP-dependent))
Source identifiers: MetaCyc RXN-17485
MetaNetX MNXR120949
